EPTC
Mus musculus, Comparative Toxicogenomics Database, MeSH C036251

EPTC metabolite results in decreased activity of protein:
- Aldh2 (PMID 10513990)
